hsa-miR-6791-3p
Homo sapiens, miRTarBase

Content: experimentally tested microRNA to target interactions; genes are those of the organism named

Weak evidence from HITS-CLIP, PMID 19536157 (32):
- NAT14 (N-acetyltransferase 14 (putative))
- OPA3 (outer mitochondrial membrane lipid metabolism regulator OPA3)
- MOB3A (MOB kinase activator 3A)
- ASB7 (ankyrin repeat and SOCS box containing 7)
- ACOT2 (acyl-CoA thioesterase 2)
- PIGG (phosphatidylinositol glycan anchor biosynthesis class G (EMM blood group))
- RAB3C (RAB3C, member RAS oncogene family)
- FLYWCH2 (FLYWCH family member 2)
- ZNF236 (zinc finger protein 236)
- EGLN2 (egl-9 family hypoxia inducible factor 2)
- BRMS1 (BRMS1 transcriptional repressor and anoikis regulator)
- NECAB3 (N-terminal EF-hand calcium binding protein 3)
- PDLIM5 (PDZ and LIM domain 5)
- MTRF1L (mitochondrial translation release factor 1 like)
- METTL15 (methyltransferase 15, mitochondrial 12S rRNA N4-cytidine)
- NLRP12 (NLR family pyrin domain containing 12)
- CDT1 (chromatin licensing and DNA replication factor 1)
- IDH2 (isocitrate dehydrogenase (NADP(+)) 2)
- MAFK (MAF bZIP transcription factor K)
- TRAF1 (TNF receptor associated factor 1)
- GYG2 (glycogenin 2)
- SAPCD2 (suppressor APC domain containing 2)
- TMEM151A (transmembrane protein 151A)
- SIT1 (signaling threshold regulating transmembrane adaptor 1)
- GSR (glutathione-disulfide reductase)
- AJAP1 (adherens junctions associated protein 1)
- BTBD9 (BTB domain containing 9)
- NUDT18 (nudix hydrolase 18)
- ANKRD18A (ankyrin repeat domain 18A)
- HLCS (holocarboxylase synthetase)
- LSG1 (large 60S subunit nuclear export GTPase 1)
- KLHL11 (kelch like family member 11)

Weak evidence from HITS-CLIP, PMID 23313552 (17):
- CNDP1 (carnosine dipeptidase 1)
- PARD3 (par-3 family cell polarity regulator)
- FAM151B (family with sequence similarity 151 member B)
- FITM2 (fat storage inducing transmembrane protein 2)
- SLC35E1 (solute carrier family 35 member E1)
- MYPN (myopalladin)
- ANGPTL3 (angiopoietin like 3)
- NCKAP1 (NCK associated protein 1)
- C14orf119 (chromosome 14 open reading frame 119)
- NKD1 (NKD inhibitor of Wnt signaling pathway 1)
- MOG (myelin oligodendrocyte glycoprotein)
- THEM4 (thioesterase superfamily member 4)
- PSMB9 (proteasome 20S subunit beta 9)
- SAR1A (secretion associated Ras related GTPase 1A)
- C20orf144 (chromosome 20 open reading frame 144)
- CFAP107 (cilia and flagella associated protein 107)
- ZNF573 (zinc finger protein 573)

Weak evidence from HITS-CLIP, PMID 23706177 (1):
- GJD3 (gap junction protein delta 3)

Weak evidence from HITS-CLIP, PMID 23824327 (192):
ABCB5, ACO1, AGMO, AGO3, AKR7A2, ALDH6A1, ANGPTL7, AP1S3, APOH, APTX, ARHGAP29, ARL10, ASB16, ATAD3C, ATG14, BHMT2, BMPR1A, C2CD2L, C3orf62, CABP4, CAVIN4, CENPM, CEP104, CISD2, COMMD2,
COMMD9, DCAF10, DCP1A, DDX19B, DENND5B, DFFA, DIO2, DTWD2, DUOX2, E2F2, ENSA, EXOSC10, FAIM2, FAM153B, FAM229B, FAM241A, FCHSD2, FEM1A, FKBP5, FKTN, GALNT10, GAN, GARIN1A, GATA6, GGPS1,
GGT7, GLYAT, GNB4, GNPNAT1, GPR155, GRK3, GSTM3, GTF2H5, HIP1, HMGB1, HPSE, IFT38, IGLON5, IKZF3, IMP4, INO80, IQSEC1, JPH2, KCNMB1, KDELR1, KIAA1586, KLHL27, KRABD2, LAX1, LETM2,
LIAS, LINC02902, LMBR1L, LRIF1, LRIG2, LRP10, LRRC58, LYRM2, MACC1, MAP3K9, MARCHF7, MCL1, MCM4, MCM8, MED28, METTL14, METTL21A, MEX3A, MFAP5, MRE11, MRPL17, MSANTD4, MTA3, MTO1, MYLK3,
MYOZ3, NARS1, NDUFV3, NPR1, NQO2, NT5C2, OCIAD2, OGFOD1, ORAI2, ORC6, OXA1L, PAIP2B, PAK4, PALD1, PANK3, PCCB, PCDHA6, PDLIM3, PEX26, PHAX, PIGO, PIWIL1, PKNOX2, PLEKHA2, PLEKHM3,
POC1A, POFUT4, POLR3G, PRPF4, PTAFR, RAB40B, RACGAP1, RAPGEF1, RDH13, REEP2, RILPL1, RNF19B, RPL37, RTTN, SEC23IP, SERPINH1, SLC10A6, SLC22A9, SLC25A45, SLC35B3, SLC38A5, SLC4A4, SLC7A11, SLFN13, SMAGP,
SMCR8, SNAP29, SNRPD1, SORBS2, SORD, SPN, SSBP2, ST3GAL2, SVOP, SYAP1, TAF1B, TIMM8A, TLCD2, TMEM168, TMEM170A, TOP3A, TPGS1, TRIM35, TTLL12, TUBD1, TUBGCP5, TXNL1, UBXN7, UGGT1, USP49,
VEZT, VPS52, VTA1, WWC2, ZDHHC15, ZNF106, ZNF333, ZNF347, ZNF417, ZNF517, ZNF561, ZNF677, ZNF716, ZNF8, ZNF860, ZSCAN16, ZSCAN2

Weak evidence from HITS-CLIP, PMID 24906430 (8):
- CRISPLD2 (cysteine rich secretory protein LCCL domain containing 2)
- DARS2 (aspartyl-tRNA synthetase 2, mitochondrial)
- RNF149 (ring finger protein 149)
- LIMS1 (LIM zinc finger domain containing 1)
- ZKSCAN1 (zinc finger with KRAB and SCAN domains 1)
- STPG1 (sperm tail PG-rich repeat containing 1)
- TMOD3 (tropomodulin 3)
- RRP36 (ribosomal RNA processing 36)

Weak evidence from HITS-CLIP, PMID 27418678 (6):
CACNA1A, CCDC69, HAUS3, OSBPL10, PRRT2, TSPAN14

Weak evidence from HITS-CLIP, PMID 28735896 (1):
TMCC2

Weak evidence from PAR-CLIP, PMID 20371350 (4):
- BTN2A2 (butyrophilin subfamily 2 member A2)
- EFEMP2 (EGF-like fibulin extracellular matrix protein 2)
- POU2F1 (POU class 2 homeobox 1)
- ZNF786 (zinc finger protein 786)

Weak evidence from PAR-CLIP, PMID 21572407 (4):
ZBTB24, SAMD8, RGS17, SLC6A8

Weak evidence from PAR-CLIP, PMID 22012620 (3):
- EFNA5 (ephrin A5)
- PRMT7 (protein arginine methyltransferase 7)
- TAB1 (TGF-beta activated kinase 1 (MAP3K7) binding protein 1)

Weak evidence from PAR-CLIP, PMID 23446348 (2):
- MFN1 (mitofusin 1)
- PALM2AKAP2 (PALM2 and AKAP2 fusion)

Weak evidence from PAR-CLIP, PMID 23592263 (13):
ABL2, AEN, CDC25A, CES2, CTNS, MAPK1, NKX2-2, NT5C1B, NT5C1B-RDH14, SLC23A1, SLC26A2, TESK2, THY1

Weak evidence from PAR-CLIP, PMID 23708386 (1):
AGTPBP1

Weak evidence from PAR-CLIP, PMID 24398324 (1):
- TSLIG3A (tRNA splicing ligase complex subunit 3A)

Weak evidence from PAR-CLIP, PMID 26701625 (11):
ALDOA, AURKA, C1RL, GIGYF1, GRB2, MRPS18A, RGP1, SLC7A5, TXNRD3, ZFP36, ZSWIM4

Weak evidence from PAR-CLIP, PMID 27292025 (24):
ABCG8, BAIAP2L1, CENPI, CNNM1, DNASE2, ERCC6L2, ETFDH, GTF3C6, ITGA2, JPT2, KDSR, KIAA0408, LMAN2L, LUC7L3, METTL2B, NUP42, PIAS2, RABGAP1L, RFC2, TIRAP, TMEM154, TPRG1L, UGGT2, ZNF556
